MICB-KLRK1-HCST complex

Organism: Homo sapiens

Subunits:
Hematopoietic cell signal transducer (HCST, UniProt Q9UBK5). Transmembrane adapter protein which associates with NKG2D to form an activation receptor NKG2D-HCST in lymphoid and myeloid cells; this receptor plays a major role in triggering cytotoxicity against target cells expressing cell surface ligands such as MHC class I chain-related MICA and MICB, and UL16-binding proteins (ULBPs); these ligands are up-regulated by stress conditions and pathological state such as viral infection and tumor transformation. Functions as docking site for PI3-kinase PIK3R1 and GRB2. Interaction of ULBPs with NKG2D-DAP10 triggers calcium mobilization and activation of the PIK3R1, MAP2K/ERK, and JAK2/STAT5 signaling pathways. Both PIK3R1 and GRB2 are required for full NKG2D-HCST-mediated activation and ultimate killing of target cells. In NK cells, NKG2D-HCST signaling directly induces cytotoxicity and enhances cytokine production initiated via DAP12/TYROBP-associated receptors. In T cells, it provides primarily costimulation for TCR-induced signals. NKG2D-HCST receptor plays a role in immune surveillance against tumors and is required for cytolysis of tumors cells; indeed, melanoma cells that do not express NKG2D ligands escape from immune surveillance mediated by NK cells
NKG2-D type II integral membrane protein (KLRK1, UniProt P26718). Function as an activating and costimulatory receptor involved in immunosurveillance upon binding to various cellular stress-inducible ligands displayed at the surface of autologous tumor cells and virus-infected cells. Provides both stimulatory and costimulatory innate immune responses on activated killer (NK) cells, leading to cytotoxic activity. Acts as a costimulatory receptor for T-cell receptor (TCR) in CD8(+) T-cell-mediated adaptive immune responses by amplifying T-cell activation. Stimulates perforin-mediated elimination of ligand-expressing tumor cells. Signaling involves calcium influx, culminating in the expression of TNF-alpha. Participates in NK cell-mediated bone marrow graft rejection. May play a regulatory role in differentiation and survival of NK cells. Binds to ligands belonging to various subfamilies of MHC class I-related glycoproteins including MICA, MICB, RAET1E, RAET1G, ULBP1, ULBP2, ULBP3 (ULBP2>ULBP1>ULBP3) and ULBP4.
MHC class I polypeptide-related sequence B (MICB, UniProt Q29980). Seems to have no role in antigen presentation. Acts as a stress-induced self-antigen that is recognized by gamma delta T cells. Ligand for the KLRK1/NKG2D receptor. Binding to KLRK1 leads to cell lysis.